MNXR186393: reaction in the MetaNetX namespace

Reaction: 2 diphosphate + a 3-hydroxyquinaldyl-D-cysteinyl-glycyl-[non-ribosomal peptide synthase] + 2 H(+) + 2 AMP = a 3-hydroxyquinaldyl-[aryl-carrier protein] + glycine + 2 ATP + L-cysteine
Mass and charge balanced.
Compounds:
- diphosphate (MNXM11; chebi:33019), HO7P2, charge -3, SMILES [H]OP(=O)([O-])OP(=O)([O-])[O-]
- a 3-hydroxyquinaldyl-D-cysteinyl-glycyl-[non-ribosomal peptide synthase] (MNXM164243; metacycM:HQA-D-Cys-Gly-NRPS), C29H38N6O12PS2*2, charge -1, SMILES [*]N[C@@H](COP(=O)([O-])OCC(C)(C)[C@@H](O)C(=O)NCCC(=O)NCCSC(=O)CNC(=O)[C@@H](CS)NC(=O)C1=NC2=CC=CC=C2C=C1O)C([*])=O
- H(+) (MNXM1; mnx:PROTON), H, charge 1, SMILES [H+]
- AMP (MNXM728294; chebi:456215), C10H12N5O7P, charge -2, SMILES NC1=NC=NC2=C1N=CN2[C@@H]1O[C@H](COP(=O)([O-])[O-])[C@@H](O)[C@H]1O
- a 3-hydroxyquinaldyl-[aryl-carrier protein] (MNXM164242; metacycM:3-hydroxyquinaldyl-ACP), C24H30N4O10PS*2, charge -1, SMILES [*]N[C@@H](COP(=O)([O-])OCC(C)(C)[C@@H](O)C(=O)NCCC(=O)NCCSC(=O)C1=NC2=CC=CC=C2C=C1O)C([*])=O
- glycine (MNXM29; chebi:57305), C2H5NO2, charge 0, SMILES [NH3+]CC(=O)[O-]
- ATP (MNXM3; chebi:30616), C10H12N5O13P3, charge -4, SMILES NC1=NC=NC2=C1N=CN2[C@@H]1O[C@H](COP(=O)([O-])OP(=O)([O-])OP(=O)([O-])[O-])[C@@H](O)[C@H]1O
- L-cysteine (MNXM738068; chebi:35235), C3H7NO2S, charge 0, SMILES [NH3+][C@@H](CS)C(=O)[O-]

The same reaction in each source database:
- ModelSEED rxn45607: 2 ATP + Glycine + L-Cysteine + 3-hydroxyquinaldyl-ACP = 2 PPi + 2 AMP + 3 H+ + HQA-D-Cys-Gly-NRPS
